Category: class a rhodopsin peptide tachykinin
Organism: Homo sapiens
Source: GPCRdb, functional category of intercellular communication
Parent category: receptor

Members (3):
1. TACR1, TACR2, TACR3